Integrated transcriptomic and metabolic analyses reveal that ethylene enhances peach susceptibility to Lasiodiplodia theobromae-induced gummosis
Integrated transcriptomic and metabolic analyses reveal that ethylene enhances peach susceptibility to Lasiodiplodia theobromae-induced gummosis. Dongmei Zhang, et al. Hortic Res. 2022;9:uhab019. PMC8958899, F8

Proposed model for the role of ET in defense responses during L. theobromae-induced peach gummosis. The inoculation of L. theobromae onto peach shoots dramatically induces ET production. Exogenous ET represses the JA pathway by downregulating OPR expression but increases salicylic acid (SA) levels by upregulating PAL expression. On the other hand, ET treatment transcriptionally increases UDP-sugar metabolism, transport (GONST, URGT) and cell wall degradation (PG, PEL, PE, EXP), leading to excessive polysaccharide accumulation and cell damage due to gum outflow. EIL1, a key transcription factor of ethylene signaling, directly binds to promoters of the UDP-sugar biosynthetic genes UXS1a, UXE, RGP and MPI and transactivates their expression. Solid brown dots represent the gum biosynthesized in the Golgi being transported through the endomembrane system and out of the cells. The arrows and blunt-head lines indicate activation and suppression, respectively.
